MNXR170186: reaction in the MetaNetX namespace

Reaction: (11R,12S)-epoxy-(5Z,8Z,14Z)-eicosatrienoate + H2O = (11R,12R)-dihydroxy-(5Z,8Z,14Z)-eicosatrienoate
Mass and charge balanced.
Compounds:
- (11R,12S)-epoxy-(5Z,8Z,14Z)-eicosatrienoate (MNXM163013; chebi:131970), C20H31O3, charge -1, SMILES CCCCC/C=C\C[C@@H]1O[C@@H]1C/C=C\C/C=C\CCCC(=O)[O-]
- H2O (WATER; mnx:WATER), H2O, charge 0, SMILES [H]O[H]
- (11R,12R)-dihydroxy-(5Z,8Z,14Z)-eicosatrienoate (MNXM745383; chebi:138004), C20H33O4, charge -1, SMILES CCCCC/C=C\C[C@@H](O)[C@H](O)C/C=C\C/C=C\CCCC(=O)[O-]

The same reaction in each source database:
- Rhea 54000: (11R,12S)-epoxy-(5Z,8Z,14Z)-eicosatrienoate + H2O = (11R,12R)-dihydroxy-(5Z,8Z,14Z)-eicosatrienoate
